Canonical and non-canonical Wnt signaling pathways in cholangiocytes and the role of the primary cilia in modulating these pathways
Impact of Aberrant β-Catenin Pathway on Cholangiocarcinoma Heterogeneity. Elisa Lozano, et al. Cells. 2023 Apr;12(8). PMC10136857, F1

Schematic representation of canonical and non-canonical Wnt signaling pathways in cholangiocytes and the role of the primary cilia in modulating these pathways. In the absence of Wnt ligands (inactive, canonical Wnt/β-catenin pathway OFF), β-catenin is degraded by the destruction complex, and Wnt target genes are silenced. In the presence of Wnt ligands (active, Wnt/β-catenin pathway ON), β-catenin accumulates in the cytoplasm and translocates to the nucleus, promoting the expression of Wnt target genes. Furthermore, in the presence of Wnt ligands, the non-canonical pathway stimulates planar cell polarity through activation of small GTPases Rho and Rac, which induce cytoskeletal rearrangements. APC, adenomatous polyposis coli; CK1, casein kinase 1; DVL, Disheveled; FZD, frizzled receptor; GSK3β, glycogen synthase kinase 3 beta; INV, inversin; LRP5/6, low density lipoprotein receptor-related proteins 5/6; TCF/LEF, T-cell factor/lymphoid enhancer factor; β-TrCP, β-transducin repeats-containing protein. Created with BioRender.com (Accessed on 7 April 2023).

Automatic matches of the figure's words to Homo sapiens gene names (unchecked): CTNNB1, APC, LRP5, LRP6, RHOA, RAC1
